wnt8b (ZFIN:ZDB-GENE-990415-279)
GO-CAM causal activity model. Organism: Danio rerio.

Annotated activities:
- wnt8b acts causally upstream of or within eye field cell fate commitment involved in camera-type eye formation [genetic interaction: PMID 15996547]
- wnt8b acts causally upstream of or within Wnt signaling pathway (part of negative regulation of anterior neural cell fate commitment of the neural plate) [mutant phenotype: PMID 12160744]
- wnt8b acts causally upstream of or within commissural neuron axon guidance [mutant phenotype: PMID 23438515]
- wnt8b acts causally upstream of or within hypothalamus development [mutant phenotype: PMID 17050627]
- wnt8b acts causally upstream of or within eye development [direct assay: PMID 17222974]
- wnt8b acts causally upstream of or within sensory epithelium regeneration [expression pattern: PMID 21911394]
- wnt8b acts causally upstream of or within otic placode formation [genetic interaction: PMID 17522161]
- wnt8b acts causally upstream of or within forebrain neuron differentiation [mutant phenotype: PMID 18799544]
- wnt8b acts causally upstream of or within forebrain development [direct assay: PMID 17222974]
- wnt8b acts causally upstream of or within embryonic pattern specification [genetic interaction: PMID 15366005]
- wnt8b acts causally upstream of or within canonical Wnt signaling pathway [genetic interaction: PMID 15996547]